# PRKCE
Type: protein
Organism: Homo sapiens
Identifier: Q02156
Protein name: Protein kinase C epsilon type

Targets:
- PRKCE up-regulates the activity of ALDH2 by phosphorylation at Thr429, Ser296, Thr202. PMID 28056995
- PRKCE up-regulates ATF2 by phosphorylation at Thr52. PMID 22304920
- PRKCE up-regulates CHAT by phosphorylation at Ser558, Ser464, Ser594, Ser465. PMID 15381704
- PRKCE up-regulates the quantity of DLG4 by phosphorylation. PMID 27330081
- PRKCE up-regulates FGFR1 by phosphorylation at Ser779. PMID 23564461
- PRKCE up-regulates FGFR2 by phosphorylation at Ser782. PMID 23564461
- PRKCE up-regulates GJA1 by phosphorylation at Ser369, Ser373, Ser365. PMID 16474210
- PRKCE up-regulates the activity of GLS by phosphorylation at Ser314. PMID 29515166
- PRKCE up-regulates the activity of GRM5 by phosphorylation at Ser840, Thr841. PMID 15894802
- PRKCE up-regulates the activity of GSTP1 by phosphorylation at Ser43, Ser185. PMID 15604283
- PRKCE up-regulates the activity of IKBKB by phosphorylation at Ser177. PMID 23123196
- PRKCE up-regulates IQGAP1 by phosphorylation at Ser1443. PMID 15355962, PMID 15695813, PMID 21349850
- PRKCE up-regulates the activity of KAT5 by phosphorylation. PMID 17851107
- PRKCE up-regulates the activity of MGluR (protein family) by phosphorylation. PMID 15894802
- PRKCE up-regulates the activity of MIIP by phosphorylation at Ser303. PMID 29038521
- PRKCE up-regulates the activity of NANOG by phosphorylation at Thr280, Thr200. PMID 23708658
- PRKCE up-regulates the activity of NLRP5 by phosphorylation at Ser331. PMID 19542546
- PRKCE up-regulates the activity of NSF by phosphorylation at Thr461, Ser460. PMID 20962217
- PRKCE up-regulates OCLN by phosphorylation at Thr438, Thr424, Thr404. PMID 21545357
- PRKCE up-regulates the activity of PPP1R14A by phosphorylation at Thr38. PMID 32471307
- PRKCE up-regulates PRKD2 by phosphorylation at Ser710, Ser876, Ser706. PMID 12058027
- PRKCE up-regulates the activity of PRKD2 by phosphorylation at Ser710, Ser706, Ser876. PMID 12058027
- PRKCE up-regulates the activity of PTPN7 by phosphorylation at Ser246. PMID 16479000
- PRKCE up-regulates the activity of RHOA by phosphorylation at Ser188, Thr127. PMID 24191200
- PRKCE up-regulates the activity of SHC1 by phosphorylation at Ser139. PMID 12052829
- PRKCE up-regulates the activity of SLC4A3 by phosphorylation at Ser67. PMID 11739292
- PRKCE up-regulates STAT3 by phosphorylation at Ser727. PMID 16418226
- PRKCE up-regulates TICAM2 by phosphorylation at Ser16. PMID 16757566
- PRKCE up-regulates the activity of TRPV1 by phosphorylation at Ser821, Ser502, Ser775, Thr705, Thr145, Ser801. PMID 14523239, PMID 11884385
- PRKCE down-regulates BAD by phosphorylation at Ser118, Ser75, Ser99. PMID 20179209
- PRKCE down-regulates CTNND1 by phosphorylation at Ser268. PMID 21251911, PMID 23542175
- PRKCE down-regulates the activity of GABRG2 by phosphorylation at Ser366. PMID 17875639
- PRKCE down-regulates the activity of GAD1 by phosphorylation at Thr91. PMID 15147202
- PRKCE down-regulates the activity of GJA1 by phosphorylation at Ser368. PMID 10871288
- PRKCE down-regulates the activity of GSK3B by phosphorylation. PMID 21660969
- PRKCE down-regulates the activity of KCNK3 by phosphorylation at Thr383. PMID 23229553
- PRKCE down-regulates KIR3DL1 by phosphorylation at Ser415. PMID 17911614
- PRKCE down-regulates the activity of MAPT by phosphorylation at Ser324. PMID 10090741
- PRKCE down-regulates the activity of NOS3 by phosphorylation at Thr495. PMID 24379783
- PRKCE destabilizes NREP by phosphorylation at Ser59. PMID 16229809
- PRKCE down-regulates PRKCE by phosphorylation at Ser729. PMID 11964154
- PRKCE down-regulates the quantity of STXBP1 by phosphorylation. PMID 29946239
- PRKCE acts, with unknown effect, on ADAP1 by phosphorylation at Ser87, Thr276. PMID 12893243
- PRKCE acts, with unknown effect, on KRT18 by phosphorylation at Ser53. PMID 1374067
- PRKCE acts, with unknown effect, on OPRD1 by phosphorylation at Ser344. PMID 11085981
- PRKCE acts, with unknown effect, on RAB11A by phosphorylation at Ser177. PMID 22188018
- PRKCE acts, with unknown effect, on RPS6KB2 by phosphorylation at Ser473. PMID 12529391